Organism: Shigella flexneri

Regulator: HTH-type transcriptional repressor PurR, gene purR (SF1686), UniProt P0ACP9
  Function: Is the main repressor of the genes involved in the de novo synthesis of purine nucleotides, regulating purB, purC, purEK, purF, purHD, purL, purMN and guaBA expression. PurR is allosterically activated to bind its cognate DNA by binding the purine corepressors, hypoxanthine or guanine, thereby effecting transcription repression.

Pathway: purine nucleotide biosynthesis (purine metabolism) in Shigella flexneri.
